2,6-Dibromophenol (cpd14963) in ModelSEED biochemistry

formula C6H4Br2O, charge 0, mass 251.0; SMILES Oc1c(Br)cccc1Br; InChIKey SSIZLKDLDKIHEV-UHFFFAOYSA-N

KEGG C16247

Consumed in:
- 2,6-Dibromophenol => 3,5-Dibromo-4-hydroxybenzoate (rxn07597)
- 2,6-Dibromophenol => 2,6-Dibromohydroquinone (rxn07598)